Chang2010_Reduced_Kidney_FBA (BioModels MODEL1011080004): genome-scale metabolic model of Homo sapiens
Publication: PMID 20957118
This is the reduced kidney metabolic network described in the article
Drug off-target effects predicted using structural analysis in the context of a metabolic network model.
Chang RL, Xie L, Xie L, Bourne PE, Palsson BØ. PLoS Comput Biol. 2010 Sep 23;6(9):e1000938. PMID: 20957118 , DOI: 10.1371/journal.pcbi.1000938
Recent advances in structural bioinformatics have enabled the prediction of protein-drug off-targets based on their ligand binding sites. Concurrent developments in systems biology allow for prediction of the functional effects of system perturbations using large-scale network models. Integration of these two capabilities provides a framework for evaluating metabolic drug response phenotypes in silico. This combined approach was applied to investigate the hypertensive side effect of the cholesteryl ester transfer protein inhibitor torcetrapib in the context of human renal function. A metabolic kidney model was generated in which to simulate drug treatment. Causal drug off-targets were predicted that have previously been observed to impact renal function in gene-deficient patients and may play a role in the adverse side effects observed in clinical trials. Genetic risk factors for drug treatment were also predicted that correspond to both characterized and unknown renal metabolic disorders as well as cryptic genetic deficiencies that are not expected to exhibit a renal disorder phenotype except under drug treatment. This study represents a novel integration of structural and systems biology and a first step towards computational systems medicine. The methodology introduced herein has important implications for drug development and personalized medicine.
This model was downloaded from the supplementary materials to the article. To make this file valid SBML, in some ids brackets had to be replaced, and all parameter units were changed from mmole per gDW per hour to mmole per hour. The model can be used, amongst others, with the COBRA toolbox .

The model has 443 reactions, 340 metabolites and 276 genes. Metabolites by compartment: cytoplasm 171, extracellular 74, mitochondrion 43, peroxisome 20, endoplasmic_reticulum 19, nucleus 13.

Subsystems (reactions, genes):
- Exchange and demand reactions: 108, 0
- Transport, Extracellular: 92, 37
- Transport, Peroxisomal: 21, 0
- Glycolysis/Gluconeogenesis: 19, 21
- Transport, Endoplasmic Reticular: 17, 1
- Pyruvate Metabolism: 16, 9
- Transport, Mitochondrial: 14, 7
- Transport, Nuclear: 13, 0
- Pentose Phosphate Pathway: 9, 6
- Nucleotides: 9, 9
- Vitamin A Metabolism: 9, 1
- Reactions with no subsystem: 8, 0
- Citric Acid Cycle: 7, 14
- Glyoxylate and Dicarboxylate Metabolism: 7, 10
- Inositol Phosphate Metabolism: 7, 3
- Purine Catabolism: 6, 3
- Ascorbate and Aldarate Metabolism: 6, 1
- R Group Synthesis: 6, 0
- Glutamate metabolism: 5, 4
- Arginine and Proline Metabolism: 5, 2
- Fructose and Mannose Metabolism: 5, 7
- Pentose and Glucuronate Interconversions: 5, 1
- Miscellaneous: 4, 4
- Sphingolipid Metabolism: 4, 2
- ROS Detoxification: 4, 3
- Folate Metabolism: 4, 4
- Oxidative Phosphorylation: 4, 80
- Eicosanoid Metabolism: 4, 3
- Glycerophospholipid Metabolism: 4, 3
- Fatty Acid Metabolism: 3, 3
- Glycine, Serine, and Threonine Metabolism: 3, 2
- NAD Metabolism: 2, 1
- Glutathione Metabolism: 2, 5
- Urea cycle/amino group metabolism: 2, 1
- Triacylglycerol Synthesis: 2, 3
- Alanine and Aspartate Metabolism: 1, 1
- Tryptophan metabolism: 1, 1
- Vitamin B6 Metabolism: 1, 1
- Vitamin D: 1, 1
- Cysteine Metabolism: 1, 0
- Fatty acid activation: 1, 1
- Pyrimidine Catabolism: 1, 0